IMPDH2 (Homo sapiens): relations recorded in Comparative Toxicogenomics Database
Gene-to-gene relations here were derived automatically, often by joining two papers through a shared chemical. They need not mean that one gene acts on the other.

IMPDH2 has its expression controlled by FGF2 [PMID 37664457]; NOG [PMID 27188386]; TGFB1 [PMID 30165855].
IMPDH2 has its state changed by OGA.
IMPDH2 is affected by 1,1,1-Trichloro-2-(o-chlorophenyl)-2-(p-chlorophenyl)ethane [PMID 19371625]; 17beta-estradiol [PMID 30165855]; 2,2',4,4'-Tetrabromodiphenyl ether [PMID 31675489]; 2,4,6-tribromophenol [PMID 31675489]; 2,4-dibromophenyl 2,4,6-tribromophenyl ether [PMID 31675489]; 3,3',5,5'-tetrabromobisphenol A [PMID 31675489]; 4,4'-sulfonyldiphenol [PMID 31945527, 34186270]; 5-fluorouracil [PMID 19219653]; Arsenic Trioxide [PMID 22521957]; Bisphenol B [PMID 34186270]; Delta(9)-tetrahydrocannabinol [PMID 29691375]; FR900359 [PMID 37730182]; Maleic hydrazide [PMID 11370715]; Resveratrol [PMID 19371625]; all-trans-retinoic acid [PMID 17218384, 33167477]; aminoglutethimide [PMID 26102013]; aristolochic acid A [PMID 33212167]; azathioprine [PMID 18222062]; bisphenol A [PMID 19371625, 25181051]; bisphenol F [PMID 34186270]; caffeine [PMID 31195006]; carbamazepine [PMID 25979313]; chloropicrin [PMID 26352163]; copper(II) sulfate [PMID 19549813]; crocidolite asbestos [PMID 29523930].
IMPDH2 is affected by decabromodiphenyl ether [PMID 31675489]; diethylstilbestrol [PMID 36621641]; diuron [PMID 35967413]; dorsomorphin [PMID 27188386]; doxorubicin [PMID 29803840]; enzyme inhibitor [PMID 23301498]; genistein [PMID 19371625, 22228119]; ivermectin [PMID 32959892]; mercaptopurine [PMID 18222062]; methotrexate [PMID 17400583]; methylmercury chloride [PMID 28001369]; microcystin RR [PMID 19111056]; ozone [PMID 23033980]; paracetamol [PMID 17562736, 25458485]; perfluorooctanoic acid [PMID 26879310]; phenylmercury acetate [PMID 26272509, 27188386]; quercetin [PMID 20596804]; sodium arsenite [PMID 30528433]; sodium dodecyl sulfate [PMID 31734321]; sunitinib [PMID 31533062]; tioguanine [PMID 18222062]; ursodeoxycholic acid [PMID 18422935]; valproic acid [PMID 23179753, 29154799]; zearalenone [PMID 19371625].